Increased, recruitment of inflammatory cells leads to Increase, Cytotoxicity (epithelial cells)
Key event relationship 2658, AOP-Wiki
Upstream event: Increased, recruitment of inflammatory cells
Downstream event: Increase, Cytotoxicity (epithelial cells)

Part of:
- Interaction with lung resident cell membrane components leads to lung cancer (AOP 451)